tetraiodothyroacetic acid
Mus musculus, Comparative Toxicogenomics Database, MeSH C011126

Interactions in context:
- tetraiodothyroacetic acid binds to and results in increased activity of PPARG protein (PMID 33049310)
